Nitrogen metabolism in Bos taurus (Bovine)

Class: Nitrogen metabolism

Member: Peroxynitrite isomerase THAP4, gene THAP4, UniProt Q2TBI2, EC 5.99.-.-
  peroxynitrite => nitrate [RHEA:63116]
  Cofactors: heme b
  Location: Cytoplasm. Nucleus
  Function: Heme-binding protein able to scavenge peroxynitrite and to protect free L-tyrosine against peroxynitrite-mediated nitration, by acting as a peroxynitrite isomerase that converts peroxynitrite to nitrate. Therefore, this protein likely plays a role in peroxynitrite sensing and in the detoxification of reactive nitrogen and oxygen species (RNS and ROS, respectively). Is able to bind nitric oxide (NO) in vitro, but may act as a sensor of peroxynitrite levels in vivo, possibly modulating the transcriptional activity residing in the N-terminal region.
  Evidence for the pathway: by similarity
